One subsystem of Casini2022 - genome scale metabolic model (iMTD22IC) of Methanothermobacter thermautotrophicus Delta H (BioModels MODEL2211290001), a genome-scale metabolic model of Methanothermobacter thermautotrophicus str. Delta H: 6 reactions and 4 genes.

1. Pimeloyl-CoA synthesis (with glycerate) GAPFILLED
   Acetyl-CoA + water + 2-Oxosuberate; 2-Oxooctanedionic acid, ?-ketosuberate → D-Glycerate, Glycerate, (R)-Glycerate, Glyceric acid + Pimeloyl-CoA  (cytosol)

2. 8-amino-7-oxononanoate synthase (GAP FILLED), EC 2.3.1.47
   L-Alanine + Intracellular proton, H+_c + Pimeloyl-CoA ⇌ 8-Amino-7-oxononanoate + carbon dioxide + Coenzyme A, CoA-SH  (cytosol)

3. BioA: Adenosylmethionine-8-amino-7-oxononanoate transaminase, EC 2.6.1.62
   8-Amino-7-oxononanoate + S-Adenosyl-L-methionine, SAM ⇌ S-Adenosyl-4-methylthio-2-oxobutanoate + 7,8-Diaminononanoate  (cytosol)
   Genes: ISG35_06375

4. BioD: Dethiobiotin synthase, EC 6.3.3.3
   ATP + carbon dioxide + 7,8-Diaminononanoate → ADP + Dethiobiotin + 3 Intracellular proton, H+_c + Phosphate  (cytosol)
   Genes: ISG35_02730

5. BioB: Biotin Synthase, EC 2.8.1.6
   2 S-Adenosyl-L-methionine, SAM + Dethiobiotin + Hydrogen sulfide ⇌ Biotin, Vitamin H, Coenzyme R + 2 5'-Deoxyadenosine, 5'-da + 2 L-Methionine + Intracellular proton, H+_c  (cytosol)
   Genes: ISG35_06090

6. BirA: Biotin acetyl CoA carboxylase ligase, EC 6.2.1.11
   ATP + Biotin, Vitamin H, Coenzyme R → Diphosphate + Biotinyl-5'-AMP  (cytosol)
   Genes: ISG35_09210

Subsystem: Biotin biosynthesis